Organism: Bos taurus
Type: enzyme
EC: 4.4.1.16
General function: Amino acid transport and metabolism
Specific function: Catalyzes the decomposition of L-selenocysteine to L-alanine and elemental selenium.

## Reactions
Selenocysteine => L-Alanine + Hydrogen selenide

## Pathways
Selenoamino Acid Metabolism (SMP0087161)

## Associated metabolites
L-Alanine; Selenium; Pyridoxal 5'-phosphate; Selenocysteine

Protein: Selenocysteine lyase (gene SCLY, UniProt A2VDS1, BMDBP00539)